An enzyme class
Reactions measured:
- (R)-4'-Phosphopantothenoyl-L-cysteine <-> CO2 + 4'-Phosphopantetheine

EC 4.1.1.36, phosphopantothenoylcysteine decarboxylase (SABIO-RK enzyme)
Other names: N-[(R)-4'-phosphopantothenoyl]-L-cysteine carboxy-lyase (pantotheine-4'-phosphate-forming); 4-phosphopantotheoylcysteine decarboxylase; 4-phosphopantothenoyl-L-cysteine decarboxylase; PPC-decarboxylase; N-[(R)-4'-phosphopantothenoyl]-L-cysteine carboxy-lyase
Class: Lyases > Carbon-carbon lyases > carboxy-lyases